a 5'-end (5'-triphosphoguanosine)-adenylyl-adenylyl-cytidylyl-adenosine in mRNA (cpd43078) in ModelSEED biochemistry

Formed in:
- GDP + H+ + a 5'-end triphospho-adenylyl-adenylyl-cytidylyl-adenosine in mRNA <=> PPi + a 5'-end (5'-triphosphoguanosine)-adenylyl-adenylyl-cytidylyl-adenosine in mRNA (rxn55862)
Consumed in:
- 2 S-Adenosyl-L-methionine + a 5'-end (5'-triphosphoguanosine)-adenylyl-adenylyl-cytidylyl-adenosine in mRNA <=> 2 S-Adenosyl-homocysteine + H+ + a 5'-end (N(7)-methyl 5'-triphosphoguanosine)-(2'-O-methyladenylyl)-adenylyl-cytidylyl-adenosine in mRNA (rxn55850)
- S-Adenosyl-L-methionine + a 5'-end (5'-triphosphoguanosine)-adenylyl-adenylyl-cytidylyl-adenosine in mRNA <=> S-Adenosyl-homocysteine + H+ + a 5'-end (5'-triphosphoguanosine)-(2'-O-methyladenylyl)-adenylyl-cytidylyl-adenosine in mRNA (rxn55851)